Reaction: a proteinogenic amino acid (MNXM1075) + 2-Oxo-6-methylthiohexanoic acid (MNXM3819) = 2-Oxo-carboxylates (MNXM481104) + L-dihomomethionine (MNXM730703)
Not balanced or not checked.
Compounds:
- a proteinogenic amino acid (MNXM1075; metacycM:Amino-Acids-20), C2H4NO2*, charge 0, SMILES [*][C@H]([NH3+])C(=O)[O-]
- 2-Oxo-6-methylthiohexanoic acid (MNXM3819; chebi:80965), C7H12O3S, charge 0, SMILES CSCCCCC(=O)C(=O)O
- 2-Oxo-carboxylates (MNXM481104; seedM:cpd21904), C2O3*, charge -1, SMILES [*]C(=O)C(=O)[O-]
- L-dihomomethionine (MNXM730703; chebi:134632), C7H15NO2S, charge 0, SMILES CSCCCC[C@H]([NH3+])C(=O)[O-]

The same reaction in each source database:
- ModelSEED: 2-Oxo-6-methylthiohexanoic acid + Amino-Acids-20 = Dihomomethionine + 2-Oxo-carboxylates

Names: RXNQT-4345.c; RXNQT-4345.d
EC numbers: 2.6.1.-
Source identifiers: ModelSEED rxn27069, ModelSEED rxn28951
MetaNetX MNXR177965
